# CKM complex
Type: complex
Organism: Homo sapiens
Identifier: SIGNOR-C406
Members: CCNC, CDK8, MED13L, MED12, MED13

Targets:
- CKM complex (complex) down-regulates the activity of Core mediator complex (complex) by binding. PMID 23563140
- CKM complex (complex) up-regulates the activity of STAT1 by phosphorylation at Ser727. PMID 29239838
- CKM complex (complex) down-regulates the activity of CCNH by phosphorylation at Ser304, Ser5. PMID 10993082
- CKM complex (complex) down-regulates the activity of E2F1 by phosphorylation at Ser375. PMID 22945643, PMID 18794899
- CKM complex (complex) down-regulates the activity of H3-3A by phosphorylation at Ser11. PMID 18418385
- CKM complex (complex) down-regulates the activity of H3-4 by phosphorylation at Ser11. PMID 18418385
- CKM complex (complex) down-regulates the activity of H3C1 by phosphorylation at Ser11. PMID 18418385
- CKM complex (complex) destabilizes NOTCH (protein family) by phosphorylation. PMID 15546612
- CKM complex (complex) destabilizes NOTCH1 by phosphorylation. PMID 25344755, PMID 15546612
- CKM complex (complex) destabilizes SMAD1 by phosphorylation at Ser214, Ser187, Ser195, Ser206. PMID 19914161, PMID 19914168
- CKM complex (complex) down-regulates the activity of SMAD3 by phosphorylation at Ser208. PMID 19914161
- CKM complex (complex) destabilizes SMAD3 by phosphorylation at Ser213, Thr179. PMID 19914161, PMID 19914168